Regulated operon: ywpE
Species: Bacillus subtilis 168
Database: DBTBS 4.1

Genes
Genes Synonyms Direction Genome position Function COG ID
ywpE
- 3741732..3742040 COG3764M

Operon evidence: Genome analysis; upstream and downstream gene are on the opposite strand
Reference: Presecan E, et al. (1997), Genbank Z83337

Promoters

No Data

Terminator

Terminator sequence Absolute position Position from stop codon Free energy [kcal/mol] Downstream of
GAAAAGCTGCCGTTCAAAACGGCAGCTTTTTTCATGCAGAA
     >>>>>>>>>   <<<<<<<<<
3741681..3741701
31..51
-17.0
ywpE
